MNXR99080: reaction in the MetaNetX namespace

Reaction: GDP + Fnm4masn = GDP-L-fucose + (N-acetyl-D-glucosaminyl-(alpha-D-mannosyl)4-beta-D-mannosyl-diacetylchitobiosyl)-L-asparagine (protein)
Not balanced or not checked.

The same reaction in each source database:
- BiGG F6T2g: GDP C10H12N5O11P2 + H+ + Fnm4masn[g] = GDP-L-fucose + (N-acetyl-D-glucosaminyl-(alpha-D-mannosyl)4-beta-D-mannosyl-diacetylchitobiosyl)-L-asparagine (protein)
